bZIP transcription factor complex, Cebpb-Ddit3
Organism: Mus musculus
Complex Portal accession: CPX-66
Also called: CHOP-C/EBPbeta complex
Assembly: Homodimer

Transcription factor complex which binds to a specific DNA consensus sequence to regulate transcription. The DNA recognition sequence depends on the composition of the bZIP dimer with the complex either binding to the preferred region of one of the partners or to a novel bZIP cognate site. Ddit3 binding to Cebpb inhibits Cebpb homodimerisation and therefore activation of transcription of Cebpb-specific genes. Induced in response to ER stress, nutrient deprivation and certain toxins. Induces cell cycle arrest and apoptosis in response to ER stress

Properties: Dimerization is mediated by the basic leucine-zipper (bZIP) 60-80 amino acid domain, consisting of a highly conserved DNA binding basic region and a more diversified leucine zipper dimerization region. The latter domain adopts an alpha helical structure where leucine, or leucine-like, side chains line up on the same side of the helix and interact with the alpha helix of the leucine zipper of the other family member to enable dimer formation. DNA binding specificity appears to be linked to low-affinity binding sites which guide transcription factors to their cognate target sites.

Gene Ontology: CHOP-C/EBP complex (GO:0036488); negative regulation of transcription by RNA polymerase II (GO:0000122); RNA polymerase II transcription regulatory region sequence-specific DNA binding (GO:0000977); DNA-binding transcription repressor activity, RNA polymerase II-specific (GO:0001227); nucleus (GO:0005634)

Components:
1. Cebpb (CCAAT/enhancer-binding protein beta, UniProt P28033), 1 copy
2. Ddit3 (DNA damage-inducible transcript 3 protein, UniProt P35639), 1 copy

Evidence: biological system reconstruction evidence based on orthology evidence used in manual assertion (ECO:0005544)
References: PMID 23850759, PMID 8657121